A type blood N-acetyl-alpha-D-galactosamine deacetylase (UniProt P0DTR4, HMDBP13560); also called CBM32, FpGalNAc deacetylase, FpGalNAcDeAc

Organism: Flavonifractor plautii
EC: 3.5.1.-
Specific function: One of an enzyme pair that work together to convert the A antigen to the H antigen of the O blood type, which together release galactosamine. Catalyzes the first step in the conversion, generating the substrate for the subsequent enzyme (FpGalNase, AC P0DTR5). Works on many different A antigen subtypes. Glu-90 probably activates a nucleophilic water molecule to start the deacetylation reaction.
Domains: F5_F8_type_C (PF00754), Big_2 (PF02368)

Gene Ontology:
Biological process: metabolic process
Molecular function: metal ion binding; hydrolase activity, acting on glycosyl bonds; myelin-proteolipid O-palmitoyltransferase activity

References:
PMID 31182795